Text mining of the figure suggests these Homo sapiens genes: ACSF2, SMURF1, PINK1, FUNDC1, MTOR, OGG1
Text mining of the figure suggests these Mus musculus genes: Acsf2, Smurf1, Pink1, Fundc1, Mtor, Ogg1

Caption: Mitophagy is primarily mediated through two distinct pathways. The first is the PINK1/Parkin-dependent pathway, where mitochondrial damage stabilizes PINK1 on the outer mitochondrial membrane, leading to recruitment and activation of Parkin. Parkin then ubiquitinates mitochondrial proteins, promoting autophagy receptor recruitment and mitophagy initiation. The second involves receptor-mediated pathways, where outer membrane proteins such as BNIP3, FUNDC1, and SMURF1—upregulated under hypoxia—directly interact with LC3 on the phagophore membrane, targeting damaged mitochondria for autophagic degradation. PINK1: PTEN-induced kinase 1; BNIP3: BCL2 interacting protein 3; FUNDC1: FUN14 domain-containing 1; SMURF1: Smad specific E3 ubiquitin protein ligase 1. Additional mechanistic note: Completion of mitophagy requires efficient autophagosome–lysosome fusion and lysosomal degradation; impaired flux can lead to persistence of damaged mitochondria and sustained mtDAMP-driven inflammation
Paper: Mitochondria in Renal Ischemia–Reperfusion Injury: From Mechanisms to Therapeutics. Yijun Pan, et al. Biomedicines. 2026 Feb;14(2). PMC12937674, F4
Pathway figure: Mitophagy is primarily mediated through two distinct pathways
